Regulon: yybP-ykoY regulon
Species: Xanthobacter autotrophicus Py2
Database: RegPrecise 3
Regulator family: RF00080
Regulog: yybP-ykoY - Rhizobiales
Regulator type: RNA regulatory element
Size: 1 genes in 1 operons
Method: comparative genomics reconstruction; positions are relative to the first gene's start codon

Regulated operons:
Operon COG1971
  Element: TCCCCCTCTCATCGG... at -174 (score 33.9)
  COG1971 (Xaut_4096): protein of unknown function DUF204
